dermorphin
organism not stated, Comparative Toxicogenomics Database, MeSH C030058

Interactions in context:
- dermorphin binds to and results in increased activity of OPRM1 protein (PMID 21870874)
